UMP biosynthesis via de novo pathway in Escherichia coli (strain 55989 / EAEC)

Class: Pyrimidine metabolism

Sub-pathway: (S)-dihydroorotate from bicarbonate
Step 2 of 3: Aspartate carbamoyltransferase catalytic subunit, gene pyrB (EC55989_4805), UniProt B7LCV3, EC 2.1.3.2
  carbamoyl phosphate + L-aspartate = N-carbamoyl-L-aspartate + phosphate + H(+) [RHEA:20013]
  Function: Catalyzes the condensation of carbamoyl phosphate and aspartate to form carbamoyl aspartate and inorganic phosphate, the committed step in the de novo pyrimidine nucleotide biosynthesis pathway.
  Evidence for the pathway: by sequence model
Step 3 of 3: Dihydroorotase, gene pyrC (EC55989_1175), UniProt B7LFZ6, EC 3.5.2.3
  (S)-dihydroorotate + H2O = N-carbamoyl-L-aspartate + H(+) [RHEA:24296]
  Cofactors: Zn(2+)
  Function: Catalyzes the reversible cyclization of carbamoyl aspartate to dihydroorotate.
  Evidence for the pathway: by sequence model

Sub-pathway: orotate from (S)-dihydroorotate (quinone route)
Step 1 of 1: Dihydroorotate dehydrogenase (quinone), gene pyrD (EC55989_0994), UniProt B7LE45, EC 1.3.5.2
  (S)-dihydroorotate + a quinone = orotate + a quinol [RHEA:30187]
  Cofactors: FMN
  Location: Cell membrane; Peripheral membrane protein
  Function: Catalyzes the conversion of dihydroorotate to orotate with quinone as electron acceptor.
  Evidence for the pathway: by sequence model

Sub-pathway: UMP from orotate
Step 1 of 2: Orotate phosphoribosyltransferase, gene pyrE (EC55989_4107), UniProt B7L766, EC 2.4.2.10
  orotidine 5'-phosphate + diphosphate = orotate + 5-phospho-alpha-D-ribose 1-diphosphate [RHEA:10380]
  Cofactors: Mg(2+)
  Function: Catalyzes the transfer of a ribosyl phosphate group from 5-phosphoribose 1-diphosphate to orotate, leading to the formation of orotidine monophosphate (OMP).
  Evidence for the pathway: by sequence model
Step 2 of 2: Orotidine 5'-phosphate decarboxylase, gene pyrF (EC55989_1442), UniProt B7L4B7, EC 4.1.1.23
  orotidine 5'-phosphate + H(+) = UMP + CO2 [RHEA:11596]
  Evidence for the pathway: by sequence model
